Pathway figure: “Matrix” pathway resulting from the coexpression of carotenoid biosynthetic enzymes with broad specificity
Paper: Diversifying Carotenoid Biosynthetic Pathways by Directed Evolution. Daisuke Umeno, et al. Microbiol Mol Biol Rev. 2005 Mar;69(1):51-78. PMC1082795, F3

Caption: “Matrix” pathway resulting from the coexpression of carotenoid biosynthetic enzymes with broad specificity. Coexpression in E. coli of CrtW [β,β-carotene 4,(4′)-ketolase] and CrtZ [β,β-carotene 3,(3′)-hydroxylase] from “Agrobacterium aurantiacum” (current designation, Paracoccus sp. strain MBIC1143) along with the genes for β,β-carotene synthesis from E. uredovora (current approved name, Pantoea ananatis) resulted in the biosynthesis of at least nine different β,β-carotene derivatives (). This figure was made using data from reference .
